Pathway figure: PD-L1 in the ALK oncogenic signaling pathway in NSCLCThe EML4-ALK fusion protein enhances PD-L1 expression by activating downstream signaling pathways, including ERK, AKT, STAT3, and HIF-1A (24)
Paper: Complex regulatory network of programmed death-ligand 1 in cancer: Cancer immunomodulation from molecular mechanisms to clinical applications. Yifei Zhang, et al. iScience. 2025 Jun 20;28(6). PMC12152662, F2
Automatic matches of the figure's words to Homo sapiens gene names (unchecked): KRAS, MTOR, ATF3

Caption: The role of PD-L1 in the ALK oncogenic signaling pathway in NSCLCThe EML4-ALK fusion protein enhances PD-L1 expression by activating downstream signaling pathways, including ERK, AKT, STAT3, and HIF-1α (24). In contrast, the adenosine A1 receptor (ADORA1) suppresses PD-L1 transcription via ATF3, a transcriptional regulator induced by the cAMP/CREB signaling axis. Furthermore, KRAS mutations drive PD-L1 upregulation through the activation of the MEK/ERK cascade
